non integrin laminin binding proteins
Organism: Homo sapiens
Source: HPMR, functional category of intercellular communication
Parent category: receptor

Members (1):
- RPSA